One subsystem of Parageobacillus thermoglucosidasius NCIMB 11955 genome-scale model (BioModels BIOMD0000001084), a genome-scale metabolic model of Parageobacillus thermoglucosidasius: 5 reactions and 9 genes.

1. acetyl-CoA:phosphate acetyltransferase, EC 2.3.1.8
   Acetyl-CoA + H+ + Orthophosphate → CoA + Acetyl phosphate  (cytosol)
   Genes: RTMO04839
   Rhea 19521; KEGG R00230; MetaNetX MNXR103319

2. ATP:acetate phosphotransferase, EC 2.7.2.15, 2.7.2.1
   Acetyl phosphate + ADP → ATP + Acetate + H+  (cytosol)
   Genes: RTMO00945
   Rhea 11352; KEGG R00315; MetaNetX MNXR95269

3. L-glutamate:NAD+ oxidoreductase (deaminating), EC 1.4.1.2, 1.4.1.3
   H2O + L-Glutamate + NAD+ → Ammonium + 2-Oxoglutarate + NADH + H+  (cytosol)
   Genes: RTMO00422 or RTMO02528
   Rhea 15133; KEGG R00243; MetaNetX MNXR100085

4. L-alanine:NAD+ oxidoreductase (deaminating), EC 1.4.1.1
   H2O + NAD+ + L-Alanine → Ammonium + Pyruvate + NADH + H+  (cytosol)
   Genes: RTMO02817 or RTMO03185
   Rhea 18405; KEGG R00396; MetaNetX MNXR95687

5. L-aspartate 1-carboxy-lyase (beta-alanine-forming), EC 4.1.1.15, 4.1.1.11
   L-Aspartate + H+ → CO2 + beta-Alanine  (cytosol)
   Genes: RTMO03562 or RTMO04306 or RTMO03561
   Rhea 19497; KEGG R00489; MetaNetX MNXR96077

Genes: RTMO04839, RTMO00422, RTMO02528, RTMO00945, RTMO02817, RTMO03185, RTMO03562, RTMO04306, RTMO03561

Subsystem: 00430 - Taurine and hypotaurine metabolism